TNKS2
Type: protein
Organism: Homo sapiens
Identifier: Q9H2K2
Protein name: Poly [ADP-ribose] polymerase tankyrase-2

Targets:
TNKS2 up-regulates the activity of RNF146 (indirect). PMID 21478859
TNKS2 destabilizes GSK3B/Axin/APC (complex). PMID 19759537
TNKS2 destabilizes AXIN1 by ADP-ribosylation. PMID 19759537
TNKS2 destabilizes AXIN2 by ADP-ribosylation. PMID 19759537
TNKS2 destabilizes BLZF1 by ADP-ribosylation. PMID 21478859
TNKS2 destabilizes CASC3 by ADP-ribosylation. PMID 21478859
TNKS2 destabilizes PSMF1 by ADP-ribosylation. PMID 23622245
TNKS2 down-regulates the activity of TERF1 by ADP-ribosylation. PMID 11739745
TNKS2 stabilizes TARDBP by binding. PMID 32409565
TNKS2 destabilizes AXIN1 by ubiquitination. PMID 19759537
TNKS2 down-regulates AXIN2 by ubiquitination. PMID 19759537